HTR6-mediated serotonin signaling G-alpha-s ("stimulatory", activating adenylate cyclase) (Human).
Organism: Homo sapiens
Type: Gene Ontology causal activity model
Gene products: ADCY6, GNAS, HTR6

Activities in causal order:
1. G protein-coupled serotonin receptor activity, enabled by HTR6 [PMID 35714614]
   input: GNAS [PMID 35714614]
   occurs in: plasma membrane [PMID 37327704]
   part of: adenylate cyclase-activating serotonin receptor signaling pathway [PMID 35714614]
   small-molecule activator (+): serotonin(1+)
   directly positively regulates (+) step 2 (GNAS G protein activity) [PMID 35714614]
2. G protein activity, enabled by GNAS [PMID 17110384]
   occurs in: cytoplasmic side of plasma membrane [PMID 12135370]
   part of: adenylate cyclase-activating serotonin receptor signaling pathway [PMID 17110384]
   directly positively regulates (+) step 3 (ADCY6 adenylate cyclase activity) [PMID 17110384]
3. adenylate cyclase activity, enabled by ADCY6 [PMID 17916776, PMID 23842570]
   output: 3',5'-cyclic AMP [PMID 17916776, PMID 23842570]
   part of: adenylate cyclase-activating serotonin receptor signaling pathway [PMID 17110384]